Protein: STMN3 (stathmin 3)
Species: Homo sapiens
Database: PhosphoSitePlus regulatory sites
Protein type: Cytoskeletal
UniProt: Q9NZ72

Modified sites with a known effect (2):
- S60 phosphorylation: SFEVILKsPSDLSPE | domain Stathmin | function: intracellular localization | process: cytoskeletal reorganization | PMID 22577147
- S73 phosphorylation: PESPMLSsPPKKKDT | domain Stathmin | function: intracellular localization | PMID 22577147
